Complex: ITGAV-ITGB3-TEK complex
Species: Homo sapiens
Database: CORUM
Description: Treatment of cells with angiopoietin-2 induces complex formation among Tie2 (TEK) and alphav-beta3 integrin, and induces the translocation of TEK and beta3 integrins into cell-cell junctions. TIE2-alphav-beta3 integrin complex formation leads to rapid recruitment of focal adhesion kinase (FAK) to the TEK-receptor·integrin complex and to FAK phosphorylation at Ser(910) with subsequent focal adhesion dissociation and integrin internalization and degradation.
Synonyms: TIE2-alphav-beta3 integrin complex
Functions: cell-cell junction; response to peptide hormone; Tie signaling pathway; regulation of lymphangiogenesis
Cell line: HUVECs, Ang-2-treated
Purification: anti tag coimmunoprecipitation; colocalization
Reference: PMID 20519501

Subunits (3):
- ITGB3 (integrin subunit beta 3): Integrin beta-3
- ITGAV (integrin subunit alpha V): Integrin alpha-V
- TEK (TEK receptor tyrosine kinase): Angiopoietin-1 receptor
